vps33b (ZFIN:ZDB-GENE-050327-73)
GO-CAM causal activity model. Organism: Danio rerio.

Annotated activities:
- vps33b has no recorded molecular function [no data found: GO_REF:0000015]
- vps33b acts causally upstream of or within intrahepatic bile duct development [mutant phenotype: PMID 16284120]